Organism: Saccharomyces cerevisiae S288C
EC: 2.7.1.91
Location: Cell membrane; Peripheral membrane protein. Endoplasmic reticulum membrane; Peripheral membrane protein. Late endosome membrane; Peripheral membrane protein. Golgi apparatus membrane; Peripheral membrane protein
General function: Involved in diacylglycerol kinase activity
Specific function: Catalyzes the phosphorylation of the sphingoid long chain bases dihydrosphingosine (DHS or sphinganine) and phytosphingosine (PHS) to form dihydrosphingosine 1-phosphate (DHS-1P) and phytosphingosine 1-phosphate (PHS-1P) respectively. Involved in the biosynthesis of sphingolipids and ceramides. Required with LCB3 for an effective incorporation of DHS into ceramides through a phosphorylation-dephosphorylation cycle. Involved in heat-induced transient cell cycle arrest. Accumulation of phosphorylated sphingoid long chain bases (LCBPs) stimulates calcium influx and activates calcineurin signaling. Involved in heat-stress resistance

Pathways:
Sphingolipid metabolism (PW002479); Sphingolipid metabolism (ec00600)

Reactions:
Adenosine triphosphate + Phytosphingosine => Phytosphingosine 1-phosphate + hydron + ADP
Sphinganine + Adenosine triphosphate => hydron + Sphinganine 1-phosphate + ADP

Metabolites:
Adenosine triphosphate; Sphingosine; Phytosphingosine; Sphinganine 1-phosphate; Sphinganine; Phytosphingosine 1-phosphate; hydron; ADP

Gene Ontology:
Function: catalytic activity; transferase activity; transferase activity, transferring phosphorus-containing groups; kinase activity; diacylglycerol kinase activity
Process: signaling; signaling pathway; cell surface receptor linked signaling pathway; G-protein coupled receptor protein signaling pathway; activation of protein kinase C activity by G-protein coupled receptor protein signaling pathway

References:
PMID 8972579, PMID 9169874, PMID 9677363, PMID 11102354, PMID 11795842, PMID 11056159, PMID 11278643, PMID 12459470, PMID 11967828, PMID 12493772, PMID 14562106, PMID 15598647, PMID 16141212, PMID 16227572, PMID 17330950, PMID 17563356, PMID 18407956

Protein: Sphingoid long chain base kinase 4 (LCB4, YOR171C, UniProt Q12246); also called LCB kinase 4, Sphinganine kinase 4